MIBiG BGC0001143: azanigerone A, azanigerone B, azanigerone C, azanigerone D and 2 more

Organism: Aspergillus niger ATCC 1015 (NCBI taxon 380704)
Biosynthetic class: PKS
Locus: ACJE01000001.1, positions 422430-462946
Annotation: completeness unknown, quality questionable.

Compounds
- azanigerone A: C19H22O7, 362.1366 Da; SMILES CCC(C)CC(C)C(=O)OC1(C(=O)C=C2C=C(OC=C2C1=O)C(=O)O)C; database ids pubchem:122198269, npatlas:NPA015930
- azanigerone B
- azanigerone C
- azanigerone D
- azanigerone E
- azanigerone F

Genes, in cluster order
- ASPNIDRAFT_50208 (EHA28230.1): catalytic protein
- ASPNIDRAFT_189181 (EHA28231.1): hypothetical protein. predicted role: biosynthetic, additional; domains Transferase
- ASPNIDRAFT_212676 (EHA28232.1): hypothetical protein. predicted role: biosynthetic, additional; domain order NAD_binding_4
- ASPNIDRAFT_188806 (EHA28233.1): hypothetical protein. predicted role: biosynthetic, additional; domain order AMP-binding
- ASPNIDRAFT_189194 (EHA28234.1): FAD/FMN-containing dehydrogenase. predicted role: biosynthetic, additional
- ASPNIDRAFT_188800 (EHA28235.1): hypothetical protein. predicted role: other
- ASPNIDRAFT_43449 (EHA28236.1): monooxygenase. predicted role: biosynthetic, additional; domains p450; EC 1.14.14.1
- ASPNIDRAFT_56946 (EHA28237.1): hypothetical protein. predicted role: biosynthetic; domain order SAT - PKS_KS(Iterative-KS) - PKS_AT - PP-binding - cMT - NAD_binding_4
- ASPNIDRAFT_132962 (EHA28238.1): hypothetical protein
- ASPNIDRAFT_43447 (EHA28239.1): hypothetical protein. predicted role: biosynthetic, additional; domain order PKS_ER
- ASPNIDRAFT_43446 (EHA28240.1): hypothetical protein
- ASPNIDRAFT_43445 (EHA28241.1): hypothetical protein
- ASPNIDRAFT_188912 (EHA28242.1): hypothetical protein. predicted role: transport
- ASPNIDRAFT_132654 (EHA28243.1): hypothetical protein. predicted role: biosynthetic, additional
- ASPNIDRAFT_188817 (EHA28244.1): hypothetical protein. predicted role: biosynthetic; domain order PKS_KS(Iterative-KS) - PKS_AT - PKS_DH - cMT - PKS_ER - PKS_KR - PKS_PP

References: PMID 22921072